Reaction catalysed:
- menaquinone-9 + AH2 = beta-dihydromenaquinone-9 + A
Rhea reactions: menaquinone-9 + AH2 = beta-dihydromenaquinone-9 + A (RHEA:51924)
Cofactors recorded on its proteins: FAD (3)
Pathways recorded on its proteins:
- Quinol/quinone metabolism; menaquinone biosynthesis (3)

Swiss-Prot proteins (3 in 3 organisms):
- Mycobacterium tuberculosis (strain ATCC 25618 / H37Rv): menJ (P9WNY9)
- Mycobacterium tuberculosis (strain CDC 1551 / Oshkosh): menJ (P9WNY8)
- Mycolicibacterium smegmatis (strain ATCC 700084 / mc(2)155) (Mycobacterium smegmatis): menJ (A0QRI8)

This is EC 1.3.99.38, menaquinone-9beta-reductase.
Class: Oxidoreductases (EC 1.-.-.-) > Acting on the CH-CH group of donors (EC 1.3.-.-) > With other acceptors (EC 1.3.99.-)
Comments:
- The enzyme from the bacterium Mycobacterium tuberculosis reduces the beta-isoprene unit of menaquinone-9, forming the predominant form of menaquinone found in mycobacteria.
